Neolactooctaosylceramides (cpd37120) in ModelSEED biochemistry

formula C73H125N4O43R, charge 0; SMILES *C(=O)N[C@@H](CO[C@@H]1O[C@H](CO)[C@@H](O[C@@H]2O[C@H](CO)[C@H](O)[C@H](O[C@@H]3O[C@H](CO)[C@@H](O[C@@H]4O[C@H](CO)[C@H](O)[C@H](O[C@@H]5O[C@H](CO)[C@@H](O[C@@H]6O[C@H](CO)[C@H](O)[C@H](O[C@@H]7O[C@H](CO)[C@@H](O[C@@H]8O[C@H](CO)[C@H](O)[C@H](O)[C@H]8O)[C@H](O)[C@H]7NC(C)=O)[C@H]6O)[C@H](O)[C@H]5NC(C)=O)[C@H]4O)[C@H](O)[C@H]3NC(C)=O)[C@H]2O)[C@H](O)[C@H]1O)[C@H](O)/C=C/CCCCCCCCCCCCC

Synonyms: a (beta-D-galactosyl-1,4-N-acetyl-beta-D-glucosaminyl-1,3)3-beta-D- galactosyl-1,4-beta-D-glucosylceramide; a (beta-D-galactosyl-1,4-N-acetyl-beta-D-glucosaminyl-1,3)3-beta-D-galactosyl-1,4-beta-D-glucosyl-(1<->1)-ceramide; a [beta-D-Gal-(1->4)-beta-D-GlcNAc-(1->3)]3-beta-D-Gal-(1->4)-beta-D-Glc-(1<->1)-ceramide; a [beta-D-galactosyl-(1,4)-N-acetyl-beta-D-glucosaminyl-(1-3)]3-beta-D-galactosyl-1,4-beta-D-glucosyl-(1<->1)-ceramide; a [beta-D-galactosyl-(1->4)-N-acetyl-beta-D-glucosaminyl-(1->3)]3-beta-D-galactosyl-(1->4)-beta-D-glucosyl-(1<->1)-ceramide; a lacto-N-neooctaosylceramide; a lactoneooctaosylceramide; a neolactooctaosylceramide

MetaCyc Neolactooctaosylceramides

Formed in:
- UDP-D-galactopyranose + Neolactoheptaosylceramides <=> UDP + H+ + Neolactooctaosylceramides (rxn47012)
Consumed in:
- CMP-N-acetylneuraminate + Neolactooctaosylceramides <=> CMP + H+ + Neu-23-neolactoheptaosylceramides (rxn47692)